Organism: Methylobacillus flagellatus

Member: Coenzyme PQQ synthesis protein A, gene pqqA, UniProt Q50436
  Function: Required for coenzyme pyrroloquinoline quinone (PQQ) biosynthesis. PQQ is probably formed by cross-linking a specific glutamate to a specific tyrosine residue and excising these residues from the peptide (By similarity).
Member: Coenzyme PQQ synthesis protein B, gene pqqB, UniProt Q50437
  Function: May be involved in the transport of PQQ or its precursor to the periplasm.
  Evidence for the pathway: by sequence model
Member: Pyrroloquinoline-quinone synthase, gene pqqC, UniProt Q50438, EC 1.3.3.11
  6-(2-amino-2-carboxyethyl)-7,8-dioxo-1,2,3,4,7,8-hexahydroquinoline-2,4-dicarboxylate + 3 O2 = pyrroloquinoline quinone + 2 H2O2 + 2 H2O + H(+) [RHEA:10692]

Pathway: pyrroloquinoline quinone biosynthesis (cofactor biosynthesis) in Methylobacillus flagellatus.
